MNXR196993: reaction in the MetaNetX namespace

Reaction: shinorine (MNXM1368602) + AMP (MNXM728294) = mycosporine glycine (MNXM163851) + L-seryl-5'-AMP (MNXM726941)
Mass and charge balanced.
Compounds:
- shinorine (MNXM1368602; chebi:131712), C13H20N2O8, charge 0, SMILES COC1=C(NCC(=O)O)C[C@@](O)(CO)C/C1=N\[C@@H](CO)C(=O)O
- AMP (MNXM728294; chebi:456215), C10H12N5O7P, charge -2, SMILES NC1=NC=NC2=C1N=CN2[C@@H]1O[C@H](COP(=O)([O-])[O-])[C@@H](O)[C@H]1O
- mycosporine glycine (MNXM163851; metacycM:CPD-18777), C10H14NO6, charge -1, SMILES COC1=C(NCC(=O)[O-])C[C@@](O)(CO)CC1=O
- L-seryl-5'-AMP (MNXM726941; chebi:61231), C13H18N6O9P, charge -1, SMILES NC1=NC=NC2=C1N=CN2[C@@H]1O[C@H](COP(=O)([O-])OC(=O)[C@@H](N)CO)[C@@H](O)[C@H]1O

The same reaction in each source database:
- MetaCyc RXN-17367: mycosporine glycine + (L-seryl)adenylate => shinorine + AMP + 3 H+
